Schematic illustrating the physiologic response to mechanical stress on SC and TM in WT, global Cav1 KO, and Cav1ΔEC
Physiologic Consequences of Caveolin-1 Ablation in Conventional Outflow Endothelia. Michael L. De Ieso, et al. Invest Ophthalmol Vis Sci. 2020 Sep;61(11):32. PMC7500130, Figure 8

Schematic illustrating the physiologic response to mechanical stress on SC and TM in WT, global Cav1 KO, and Cav1ΔEC. (A) Illustration of the CO pathway. (Left) Low magnification image depicting lens, cornea, iridocorneal angle and direction of aqueous humor flow (blue arrows). (Right) Higher magnification illustration depicting SC, TM, and juxtacanalicular region with direction of aqueous humor flow (blue arrows). (B) Flow diagram demonstrating the status of Rho GTPase (in TM) and eNOS activity (in SC) before and after mechanical stress for WT, Cav1ΔEC, and global Cav1 KO. JCT, juxtacanalicular region.
